# PTS
Type: protein
Organism: Homo sapiens
Identifier: Q03393
Protein name: 6-pyruvoyl tetrahydrobiopterin synthase

Curated causal relations that act on it:
- PRKG1 (cGMP-dependent protein kinase 1) up-regulates PTS by phosphorylation at Ser19 (AQVSRRIsFSASHRL).
  Evidence (PMID 10531334; Homo sapiens, brain): Upon expression in cos-1 cells, ptps-s19a was stable but not phosphorylated and had a reduced activity of approximately 33% in comparison to wild-type ptps. Addition of cgmp stimulated phosphotransferase activity 2-fold. Extracts from transfected cos-1 cells overexpressing cgkii stimulated ser(19) phosphorylation more than 100-fold.In assays with purified enzymes, wild-type but not ptps-s19a was a specific substrate for the cgmp-dependent protein kinase (cgk) type i and ii. Upon expression in cos-1 cells, ptps-s19a was stable but not phosphorylated and had a reduced activity of approximately 33% in comparison to wild-type ptps
- PRKG2 (cGMP-dependent protein kinase 2) up-regulates PTS by phosphorylation at Ser19 (AQVSRRIsFSASHRL).
  Evidence (PMID 10531334; Homo sapiens): Upon expression in cos-1 cells, ptps-s19a was stable but not phosphorylated and had a reduced activity of approximately 33% in comparison to wild-type ptps. Addition of cgmp stimulated phosphotransferase activity 2-fold. Extracts from transfected cos-1 cells overexpressing cgkii stimulated ser(19) phosphorylation more than 100-fold.In assays with purified enzymes, wild-type but not ptps-s19a was a specific substrate for the cgmp-dependent protein kinase (cgk) type i and ii. Upon expression in cos-1 cells, ptps-s19a was stable but not phosphorylated and had a reduced activity of approximately 33% in comparison to wild-type ptps